Organism: Homo sapiens

Ligands in cell-cell communication lists:
1. CHAT (Choline O-acetyltransferase): listed by OmniPath ligrecextra

Receptor: CHRNA3+CHRNA5+CHRNB4